RHEA:45148: 3-(methylsulfanyl)acryloyl-CoA + H2O = 3-hydroxy-3-(methylsulfanyl)propanoyl-CoA

Left side:
- 3-(methylsulfanyl)acryloyl-CoA [3-(methylthio)acryloyl-CoA(4−)]: CHEBI:84994; formula C25H36N7O17P3S2, charge -4; SMILES CS/C=C/C(=O)SCCNC(=O)CCNC(=O)[C@H](O)C(C)(C)COP(=O)([O-])OP(=O)([O-])OC[C@H]1O[C@@H](n2cnc3c(N)ncnc32)[C@H](O)[C@@H]1OP(=O)([O-])[O-]
- H2O [water]: CHEBI:15377; formula H2O, charge 0; SMILES O
Right side:
- 3-hydroxy-3-(methylsulfanyl)propanoyl-CoA [3-hydroxy-3-(methylthio)propanoyl-CoA(4−)]: CHEBI:84995; formula C25H38N7O18P3S2, charge -4; SMILES CSC(O)CC(=O)SCCNC(=O)CCNC(=O)[C@H](O)C(C)(C)COP(=O)([O-])OP(=O)([O-])OC[C@H]1O[C@@H](n2cnc3c(N)ncnc32)[C@H](O)[C@@H]1OP(=O)([O-])[O-]
Reaction SMILES (left to right): CS/C=C/C(=O)SCCNC(=O)CCNC(=O)[C@H](O)C(C)(C)COP(=O)([O-])OP(=O)([O-])OC[C@H]1O[C@@H](N2C=NC3=C2N=CN=C3N)[C@H](O)[C@@H]1OP(=O)([O-])[O-].[H]O[H]>>CSC(O)CC(=O)SCCNC(=O)CCNC(=O)[C@H](O)C(C)(C)COP(=O)([O-])OP(=O)([O-])OC[C@H]1O[C@@H](N2C=NC3=C2N=CN=C3N)[C@H](O)[C@@H]1OP(=O)([O-])[O-]
Status: approved, chemically balanced.
Cross-references: MetaCyc RXN-16010; KEGG R10945
Comment: RHEA:45148 part of RHEA:45144

Enzymes curated in Swiss-Prot (1 proteins, 1 organisms):
- Ruegeria pomeroyi (strain ATCC 700808 / DSM 15171 / DSS-3) (Silicibacter pomeroyi): dmdD, Methylthioacryloyl-CoA hydratase (Q5LLW6; physiological direction left-to-right; experimental; PMID:23704947)

Literature: PMID:23704947
